PON1 (Homo sapiens): relations recorded in KEGG
Pathway Commons derived these pairs by rule from the database's reactions. Any PMIDs belong to those reactions, and may not test the pair.

PON1 catalyses a step that follows the step catalysed by ACHE; ACOT12; ACYP2; AMDHD2; ASPA; BCHE.